Effect of carbon exchange and reversibility constraints
Path finding methods accounting for stoichiometry in metabolic networks. Jon Pey, et al. Genome Biol. 2011;12(5):R49-R49. PMC3219972, Figure 3

Effect of carbon exchange and reversibility constraints. (a) De novo biosynthesis of pyrimidine ribonucleotides in E. coli discussed in Faust et al. []. (b) Shortest pathway from glucose to pyruvate in E. coli. 2DDG6P, 2-Dehydro-3-deoxy-D-gluconate 6-phosphate; 6PGC, 6-Phospho-D-gluconate; 6PGL, 6-phospho-D-glucono-1,5-lactone; AcCoA, Acetyl-CoA; ACCOAC, acetyl-CoA carboxylase; AcGlc-D, 6-Acetyl-D-glucose; ASPCT, aspartate carbamoyltransferase; CBASP, N-Carbamoyl-L-aspartate; CBP, Carbamoyl phosphate; CBPS, carbamoyl-phosphate synthase; CDP, cytidine-diphosphate; CTPS2, CTP synthase; D-Glc, D-Glucose; DHOr-S, (S)-Dihydroorotate; DHORTS, dihydroorotase; DHORD2, dihydoorotic acid dehydrogenase; EDA, 2-dehydro-3-deoxy-phosphogluconate aldolase; EDD, 6-phosphogluconate dehydratase; G6PDH2r, glucose 6-phosphate dehydrogenase; GLCATr, D-glucose O-acetyltransferase; G3P, Glyceraldehyde 3-phosphate; G6P, D-Glucose 6-phosphate; GLX, Glyoxylate; HCO3, Bicarbonate; HEX1, hexokinase; L-Asp, L-Aspartate; L-Glu, L-Glutamate; L-Gln, L-Glutamine; L-Mal, L-Malate; OMPDC, orotidine-5'-phosphate decarboxylase; ORPT, orotate phosphoribosyltransferase; MalCoa, Malonyl-CoA; MALS, malate synthase; ME1, malic enzyme; NDPK2, nucleoside-diphosphate kinase; NDPK3, nucleoside-diphosphate kinase; Orot, Orotate; Orot5P, Orotidine 5'-phosphate; PGL 6-phosphogluconolactonase; PRPP, 5-Phospho-alpha-D-ribose 1-diphosphate; Pyr, Pyruvate; UMPK, UMP kinase.

Possible Homo sapiens genes, matched automatically to the figure's text: CPD, ADA, EDA
